UNC13B (Homo sapiens): relations recorded in Comparative Toxicogenomics Database
This database curates links between chemicals and genes. Its gene-to-gene pairs are inferred by rule, often only because both genes are linked to the same chemical, so the cited papers may not show a direct effect.

UNC13B has its expression controlled by INS [PMID 28628672].
UNC13B is affected by 3-isobutyl-1-methyl-7H-xanthine [PMID 28628672]; Aflatoxin B2 alpha [PMID 30157460]; CGP 52608 [PMID 28238834]; FR900359 [PMID 37730182]; N(alpha)-methyl-L-tryptophan [PMID 31054353]; aflatoxin B1 [PMID 30157460]; aristolochic acid A [PMID 33212167]; bisphenol F [PMID 28628672]; caffeine [PMID 35688186]; cisplatin [PMID 27594783]; copper(II) sulfate [PMID 19549813]; dexamethasone [PMID 28628672]; dicrotophos [PMID 28302478]; doxorubicin [PMID 29803840]; indometacin [PMID 28628672]; lead(0) [PMID 28903495]; silicon dioxide [PMID 25895662]; sodium arsenite [PMID 33939924]; sunitinib [PMID 31533062]; valproic acid [PMID 20421339, 25979313].
UNC13B is in a complex with CAPRIN1; RORA.